Pathway figure: Upregulation of OSBPL3 by HIF1A promotes colorectal cancer progression through activation of RAS signaling pathway
Paper: Upregulation of OSBPL3 by HIF1A promotes colorectal cancer progression through activation of RAS signaling pathway. Hong-li Jiao, et al. Cell Death Dis. 2020 Jul;11(7):571. PMC7381633, F6
Candidate Homo sapiens genes, from OCR of the figure and alias matching: OSBPL3, HIF1A, RHO

Caption: Upregulation of OSBPL3 by HIF1A activates the RAS signaling pathway, and further promotes colorectal cancer progression by regulating the cell cycle and cytoskeleton.
